Automatic matches of the figure's words to Homo sapiens gene names (unchecked): CXCL10, IL6, JAK2, STAT3, CXCL5

Caption: PLEVPs deliver pab-miR396a-5p to mediate down-regulation of the IL-17 signaling pathway. Upon PLEVPs treatment, pab-miR396a-5p is delivered into keratinocytes, where it targets and down-regulates HSP90 mRNA. This down-regulation inhibits both the JAK2/STAT3 and NF-κB (p65) signaling pathways. Inhibition of the JAK2/STAT3 pathway can reduce the production of CXCL10, IL-6, and IL-23, while suppression of the NF-κB pathway decreases TNF-α, IL-6, and IL-1β levels. Together, these effects lead to the down-regulation of IL-17 signaling, reducing the expression of IL-17a, IL-22, and CXCL5, ultimately resulting in decreased inflammation and keratinocyte proliferation
Paper: Perilla frutescens Leaf-Derived Extracellular Vesicle-Like Particles Carry Pab-miR-396a-5p to Alleviate Psoriasis by Modulating IL-17 Signaling. Yali Liu, et al. Research (Wash D C). 2025 Apr 17;8(NA). PMC12003952, F10
Pathway figure: PLEVPs deliver pab-miR396a-5p to mediate down-regulation of the IL-17 signaling pathway
